Pathway: malonyl-CoA biosynthesis
Organism: Escherichia coli O157:H7 (strain EC4115 / EHEC)

Class: Lipid metabolism

Sub-pathway: malonyl-CoA from acetyl-CoA
Step 1 of 1: Acetyl-coenzyme A carboxylase carboxyl transferase subunit alpha, gene accA (ECH74115_0195), UniProt B5Z0G4, EC 2.1.3.15
  N(6)-carboxybiotinyl-L-lysyl-[protein] + acetyl-CoA = N(6)-biotinyl-L-lysyl-[protein] + malonyl-CoA [RHEA:54728]
  Location: Cytoplasm
  Function: Component of the acetyl coenzyme A carboxylase (ACC) complex. First, biotin carboxylase catalyzes the carboxylation of biotin on its carrier protein (BCCP) and then the CO(2) group is transferred by the carboxyltransferase to acetyl-CoA to form malonyl-CoA.
  Evidence for the pathway: by sequence model
